MNXR206877: reaction in the MetaNetX namespace

Reaction: diglyceride (MNXM1560580) + Sm (D18:1/16:0), Sphingomyelin (MNXM1560749) = N-acylsphingosine (MNXM1563937) + Phosphatidylcholine (MNXM1564056)
Not balanced or not checked.
Compounds:
- diglyceride (MNXM1560580; vmhM:dag_hs), C47H68O5, charge 0, SMILES CCC=CCC=CCC=CCC=CCC=CCC=CCCC(=O)OCC(CO)OC(=O)CCC=CCC=CCC=CCC=CCC=CCC=CCC
- Sm (D18:1/16:0), Sphingomyelin (MNXM1560749; vmhM:sphmyln18116_hs), C39H80N2O6P, charge 1, SMILES CCCCCCCCCCCCCC=CC(O)C(COP(=O)(O)OCC[N+](C)(C)C)N=C(O)CCCCCCCCCCCCCCC
- N-acylsphingosine (MNXM1563937; vmhM:crm_hs), C19H36NO3*, charge 0, SMILES [*]C(=O)N[C@@H](CO)[C@H](O)/C=C/CCCCCCCCCCCCC
- Phosphatidylcholine (MNXM1564056; vmhM:pchol_hs), C10H18NO8P*2, charge 0, SMILES [*]C(=O)OCC(COP(=O)([O-])OCC[N+](C)(C)C)OC([*])=O

The same reaction in each source database:
- VMH SMS4: Phosphatidylcholine + N-acylsphingosine => diglyceride + Sm (D18:1/16:0), Sphingomyelin
